Pathway figure: Parkinson’s disease: don’t mess with calcium
Paper: Parkinson’s disease: don’t mess with calcium. Mark P. Mattson. J Clin Invest. 2012 Apr 2;122(4):1195-1198. PMC3314478, F1
Candidate Homo sapiens genes, from OCR of the figure and alias matching: TRPC1, STIM1, ATF4, MTOR

Caption: Dopaminergic neurons receive excitatory input from glutamatergic neurons. Excitation results in Ca2+ influx across the plasma membrane through NMDA receptors. Ca2+ is transported into the ER and mitochondria. In response to either IP3 or elevated cytosolic Ca2+ levels, Ca2+ is released from the ER through IP3 or ryanodine receptor channels. ER Ca2+ stores are replenished by SOCE, a process in which STIM1 interacts with TRPC1 Ca2+ channels in the plasma membrane, resulting in Ca2+ influx. Much of the Ca2+ that enters through TRPC1 channels is transported into the ER, replenishing the ER Ca2+ pool. SOCE may also lead to activation of AKT, which, in turn, activates mTOR. In this issue of the JCI, Selvaraj et al. () reveal a role for impaired SOCE in the degeneration of dopaminergic neurons caused by the mitochondrial toxin MPTP. MPP+, a metabolite of MPTP, is transported into dopaminergic neurons via the dopamine transporter protein (DAT) and then interacts with and inhibits complex I in the mitochondrial electron transport chain. This results in excessive generation of superoxide and dysregulation of mitochondrial Ca2+ regulation. One consequence of these mitochondrial alterations is suppression of expression of the Trpc1 gene, resulting in impaired SOCE, ER Ca2+ store depletion, and activation of the UPR. If strong and sustained, the UPR can trigger a programmed cell death (PCD) pathway involving the proteins activating transcription factor 4 (ATF4) and CHOP. CytC, cytochrome c; PTP, permeability transition pore.
